Organism: Homo sapiens
EC: 2.5.1.18
Location: Cytoplasm
General function: Posttranslational modification, protein turnover, chaperones
Specific function: Conjugation of reduced glutathione to a wide number of exogenous and endogenous hydrophobic electrophiles. Acts on 1,2-epoxy-3-(4-nitrophenoxy)propane, phenethylisothiocyanate 4-nitrobenzyl chloride and 4-nitrophenethyl bromide. Displays glutathione peroxidase activity with cumene hydroperoxide.
Domains: GST_C (PF00043), GST_N (PF02798)

Reactions:
RX+Glutathione = HX+R-S-glutathione (experimental data)
RX+Glutathione = Halide + R-S-Glutathione (experimental data; R03522)
Naphthalene epoxide + Glutathione = (1R)-Hydroxy-(2R)-glutathionyl-1,2-dihydronaphthalene (experimental data; R07002)
(1S,2R)-Naphthalene 1,2-oxide + Glutathione = (1R)-Glutathionyl-(2R)-hydroxy-1,2-dihydronaphthalene (experimental data; R07003)
(1S,2R)-Naphthalene 1,2-oxide + Glutathione = (1S)-Hydroxy-(2S)-glutathionyl-1,2-dihydronaphthalene (experimental data; R07004)
1-Nitronaphthalene-7,8-oxide + Glutathione = 1-Nitro-7-hydroxy-8-glutathionyl-7,8-dihydronaphthalene (experimental data; R07023)
1-Nitronaphthalene-7,8-oxide + Glutathione = 1-Nitro-7-glutathionyl-8-hydroxy-7,8-dihydronaphthalene (experimental data; R07024)
1-Nitronaphthalene-5,6-oxide + Glutathione = 1-Nitro-5-hydroxy-6-glutathionyl-5,6-dihydronaphthalene (experimental data; R07025)
1-Nitronaphthalene-5,6-oxide + Glutathione = 1-Nitro-5-glutathionyl-6-hydroxy-5,6-dihydronaphthalene (experimental data; R07026)
Bromobenzene-3,4-oxide + Glutathione = 3,4-Dihydro-3-hydroxy-4-S-glutathionyl bromobenzene (experimental data; R07069)
Bromobenzene-2,3-oxide + Glutathione = 2,3-Dihydro-2-S-glutathionyl-3-hydroxy bromobenzene (experimental data; R07070)
Benzo[a]pyrene-4,5-oxide + Glutathione = 4,5-Dihydro-4-hydroxy-5-S-glutathionyl-benzo[a]pyrene (experimental data; R07083)
reaction R07084 (experimental data)
2,2-Dichloroacetaldehyde + Glutathione = S-(2,2-Dichloro-1-hydroxy)ethyl glutathione (experimental data; R07091)
reaction R07092 (experimental data)
reaction R07093 (experimental data)
2-(S-Glutathionyl)acetyl chloride + Glutathione = 2-(S-Glutathionyl)acetyl glutathione + Hydrochloric acid (experimental data; R07094)
reaction R07100 (experimental data)
reaction R07113 (experimental data)
reaction R07116 (experimental data)
reaction R08280 (experimental data)
2,3-Epoxyaflatoxin B1 + Glutathione = Aflatoxin B1exo-8,9-epoxide-GSH (experimental data; R09409)

Associated metabolites:
Chloride ion; Glutathione (PMID 17381051, 17372252, 17617661, 17653748, 17333241); Sulfate; Water; Hydrochloric acid; Naphthalene epoxide; (1R)-Hydroxy-(2R)-glutathionyl-1,2-dihydronaphthalene; (1S,2R)-Naphthalene 1,2-oxide; (1R)-Glutathionyl-(2R)-hydroxy-1,2-dihydronaphthalene; (1S)-Hydroxy-(2S)-glutathionyl-1,2-dihydronaphthalene; 1-Nitronaphthalene-7,8-oxide; 1-Nitro-7-hydroxy-8-glutathionyl-7,8-dihydronaphthalene; 1-Nitro-7-glutathionyl-8-hydroxy-7,8-dihydronaphthalene; 1-Nitronaphthalene-5,6-oxide; 1-Nitro-5-hydroxy-6-glutathionyl-5,6-dihydronaphthalene; 1-Nitro-5-glutathionyl-6-hydroxy-5,6-dihydronaphthalene; Bromobenzene-3,4-oxide; 3,4-Dihydro-3-hydroxy-4-S-glutathionyl bromobenzene; Bromobenzene-2,3-oxide; 2,3-Dihydro-2-S-glutathionyl-3-hydroxy bromobenzene; Benzo[a]pyrene-4,5-oxide; 4,5-Dihydro-4-hydroxy-5-S-glutathionyl-benzo[a]pyrene; Benzo[a]pyrene-7,8-diol; 7,8-Dihydro-7-hydroxy-8-S-glutathionyl-benzo[a]pyrene; 2,2-Dichloroacetaldehyde; S-(2,2-Dichloro-1-hydroxy)ethyl glutathione; 1,1-Dichloroethylene epoxide; 2-(S-Glutathionyl)acetyl chloride; Chloroacetyl chloride; S-(2-Chloroacetyl)glutathione; 2-(S-Glutathionyl)acetyl glutathione; Trichloroethylene; S-(1,2-Dichlorovinyl)glutathione; 1,2-Dibromoethane; Hydrogen Ion; Glutathione episulfonium ion; Bromide; 2-Bromoacetaldehyde; S-(Formylmethyl)glutathione; Aldophosphamide; 4-Glutathionyl cyclophosphamide; 2,3-Epoxyaflatoxin B1; Aflatoxin B1exo-8,9-epoxide-GSH; Cumene hydroperoxide

Pathways:
Acetaminophen Metabolism Pathway (SMP00640); Chemical carcinogenesis - DNA adducts (map05204); Drug metabolism - cytochrome P450 (map00982); Glutathione metabolism (map00480); Metabolism of xenobiotics by cytochrome P450 (map00980)

Gene Ontology:
Biological process: glutathione metabolic process
Cellular component: cytosol
Molecular function: glutathione transferase activity; glutathione peroxidase activity

References:
PMID 15489334, PMID 10591208, PMID 8198545, PMID 9434735, PMID 10975610, PMID 1848757, PMID 8761485

Protein: Glutathione S-transferase theta-1 (gene GSTT1, UniProt P30711, HMDBP00832, locus 22q11.23); also called GST class-theta-1, Glutathione transferase T1-1